Immune effector cells induce tumor cell death through apoptosis and necrotic-like cell lysis
The Janus Face of Death Receptor Signaling during Tumor Immunoediting. Eimear O’ Reilly, et al. Front Immunol. 2016;7:446. PMC5086583, F1

Immune effector cells induce tumor cell death through apoptosis and necrotic-like cell lysis. Death ligands (FasL, TRAIL) presented by immune effector cell interact with their corresponding death receptors (DRs) on the surface of the tumor cell and activate the extrinsic apoptotic pathway. Ligand binding induces DR activation leading to the recruitment of the adaptor protein FADD and pro-caspase-8. Pro-caspase-8 is converted to its active form (active-C8), and it cleaves the effector caspase-3, -6, and -7 to their active forms, thus engaging the executioner caspase cascade. Active-C8 can also trigger the intrinsic apoptotic pathway through the conversion of the BH3-only protein Bid to its active form, tBid. tBid, in turn, induces the formation of Bax/Bak megachannels in the outer mitochondrial membrane-releasing cytochrome c (Cyt c) into the cytosol. In conjunction with Apaf-1, pro-caspase-9 and Cyt c assembles into the apoptosome, where pro-caspase-9 becomes activated (active-C9) and released. Active-C9 assists active-C8 in the induction of the executioner caspase cascade. Activation of the DRs may also induce necrosis-like cell death through DR-mediated assembly of the necrosome complex consisting of RIPK1, RIPK3, and MLKL. In the necrosome, MLKL gets phosphorylated by RIPK1/RIPK3 leading to its oligomerization and translocation into the plasma membrane where it triggers Ca2+ and Na+ influx driving cell lysis. Recognition of the tumor cell may also trigger the secretion of perforin and granzymes from lytic granules toward the target cell. Secreted perforin forms pores in the target cell causing direct cell lysis and enabling the entry of the serine proteases granzyme A and B (GA and GB) into the target cell. GB can induce apoptosis by activating caspases through cleavage. GB can also cleave Bid to tBid, thus engaging the mitochondrial apoptotic pathway. GA can induce cell death in a caspase-independent manner by inducing DNA fragmentation and blocking DNA repair.

Possible Homo sapiens genes, matched automatically to the figure's text: FAS, FADD, RIPK3, RIPK1, BID, MLKL
Possible Mus musculus genes, matched automatically to the figure's text: Fasl, Fas, Fadd, Ripk3, Ripk1, Bid, Mlkl
